Organism: Homo sapiens
Source: HumanCyc 17.1

Steps:
1. L-tyrosine + oxygen => dopaquinone + H2O (EC 1.14.18.1)
   enzyme: tyrosinase, encoded by TYR; cofactors: Cu2+; located in membrane; evidence: experimental, PMID 6814365. Note: Tyrosinases use molecular oxygen to catalyze two different enzymatic reactions, (i) the ortho-hydroxylation of monophenols to ortho-diphenols (monophenolase, cresolase acticity) and (ii) the oxidation of ortho-diphenols to ortho-quinones (diphenolase, catecholase activity) [PMID 10820445]. In addition, the human enzyme was shown to catalyze the oxidation of a different melanin intermediate, 5,6-dihydroxyindole-2-carboxylate [PMID 11171088]. The mammalian tyrosinase is a melanocyte-specific enzyme critical for the synthesis of melanin, which takes place in a post-Golgi compartment termed the melanosome. It converts L-tyrosine to L-dopa and L-dopa to dopaquinone. Tyrosinase has been purified from human skin [PMID 6814365]. A cDNA encoding the human tyrosinase gene has been cloned and sequenced [PMID 2823263], and the chromosomal gene has been sequenced and mapped to chromosome 11 (q14-q21) [PMID 3146546, 1903356]. Expression of the human tyrosinase precursor cDNA in mouse cells led to synthesis and expression of active tyrosinase, and to stable production of melanin. [PMID 2504160, 2499655]. Oculocutaneous albinism (OCA) types 1, 2 and 3 are caused by mutations in the genes encoding tyrosinase (HS01248), tyrosinase-related protein 1 (TYRP1; also known as TRP1 and gp75), and the P protein (OCA2), respectively [PMID 2120217, 10823941, 11858948]. The P protein modulates the processing and transport of tyrosinase [PMID 8366027]. Mutations in HS01248 can also cause autosomal recessive ocular albinism (AROA), a disorder that affects vision [PMID 7704033]
2. dopaquinone => leucodopachrome + H+
   no enzyme is linked to this step in the database
3. dopaquinone + leucodopachrome => L-dopa + L-dopachrome
   no enzyme is linked to this step in the database

Genes (1): TYR

This is the pathway L-dopachrome biosynthesis

Identifier: PWY-6481
Synonyms: melanin biosynthesis (proximal phase)
Pathway class: Other Biosynthesis
Evidence: computational, experimental
References: PMID 1740428, 19374959

Summary:
Tyrosinases are involved in many biologically essential functions such as pigmentation, sclerotization, primary immune response and host defence. The tyrosinases use molecular oxygen to catalyze two different enzymatic reactions - the ortho-hydroxylation of monophenols to ortho-diphenols (monophenolase, cresolase acticity) and the oxidation of ortho-diphenols to ortho-quinones (diphenolase, catecholase activity). They belong to the family of class 3 copper proteins, which contain two copper atoms at the active site, each stabilized by three L-histidine residues [PMID 10820445]. tyrosinase is a melanocyte-specific enzyme critical for the synthesis of melanin, which takes place in a post-Golgi compartment termed the melanosome. It converts L-tyrosine to L-dopa and L-dopa to dopaquinone. Once formed, dopaquinone can spontaneously rearrange to form the cyclic leucodopachrome, and the later can spontaneously react with a second molecule of dopaquinone, forming L-dopa and L-dopachrome. L-dopachrome is the building block for melanin. This molecule is subject to both enzymatic and non-enzymatic oxidation and polymerization steps that lead to formation of the many different types of melanins.
